Operon: crp
Organism: Escherichia coli K-12 MG1655
Source: RegulonDB 14.5
Location: 3486120-3486752, forward strand
Promoter sequences: the transcription start is the capital letter

Genes in order:
1. crp (b3357): DNA-binding transcriptional dual regulator CRP

Transcription units:
- crp, from promoter crpp3, start -95 from crp, sequence atacattgatgtactgcatgtatgcaaaggacgtcacattaccgtgcagtacagttgataGccccttcccaggtagcggga; repressed by Fis; ends at a mapped terminator. Unrated evidence, PMID 23274360, 21272324.
- crp, from promoter crpp2, start -89 from crp, sequence tgatgtactgcatgtatgcaaaggacgtcacattaccgtgcagtacagttgatagcccctTcccaggtagcgggaagcata; repressed by ppGpp, Fis; ends at a mapped terminator. Unrated evidence, PMID 23274360, 21272324.
- crp, from promoter crpp1 (sigma70), start -167 from crp, sequence gggtcatgctgaagcgagacaccaggagacacaaagcgaaagctatgctaaaacagtcagGatgctacagtaatacattga; activated by Cra, CRP-cyclic-AMP; repressed by Fis, CRP-cyclic-AMP; ends at a mapped terminator. Unrated evidence, PMID 1715982, 7518773, 23274360, 21272324.
